Complex: Nuclear origin recognition complex
Organism: Homo sapiens
Complex Portal accession: CPX-1880
Also called: Nuclear origin of replication recognition complex; ORC

Binds and encircles origins of replication. DNA-binding is ATP-dependent, however specific DNA sequences that define origins of replication have not yet been identified. ORC recruits CDC6 and CDT1 to promote the loading of the MCM2-7 mini-chromosome maintenance complex (CPX-2940) onto chromatin to form the pre-replication complex necessary to initiate DNA replication. ORC is dynamically assembled and disassembled during the cell cycle. The complex is formed in an ATP-dependent manner at the exit from anaphase of mitosis and the complex binds to chromatin in an ORC1-dependent manner. ORC is disassembled in S phase, either by degradation of ORC1 or by a process involving ATP hydrolysis in the complex. ORC1 is thought to be regenerated and to cooperate with ORC4 to initiate a new cycle of pre-RC formation.

Properties: Subunits ORC1-5 form a partial ring capable of encircling DNA. Adjacent ORC subunits associate in a double-layer arrangement through interfaces between the winged-helix domain in one layer and the AAA+ domains in another with ATP-binding sites sandwiched between the ORC1-4, ORC4-5, and ORC5-3 AAA+ interfaces. only the ORC1-4 site exhibits ATPase activity. ORC2-5 has a compact, stable structure which opens into more dynamic conformations on binding to ORC1. A hinge at the ORC5-ORC3 interface may facilitate ORC binding to DNA. The composition and subunit dynamics of the complex may vary.

Gene Ontology: nuclear origin of replication recognition complex (GO:0005664); DNA replication origin binding (GO:0003688); DNA replication initiation (GO:0006270); nucleus (GO:0005634); ATP hydrolysis activity (GO:0016887)

Components:
ORC5 (Origin recognition complex subunit 5, UniProt O43913), 1 copy
ORC4 (Origin recognition complex subunit 4, UniProt O43929), 1 copy
ORC1 (Origin recognition complex subunit 1, UniProt Q13415), 1 copy
ORC2 (Origin recognition complex subunit 2, UniProt Q13416), 1 copy
ORC3 (Origin recognition complex subunit 3, UniProt Q9UBD5), 1 copy
ORC6 (Origin recognition complex subunit 6, UniProt Q9Y5N6)

Reactome: R-HSA-68540
PDB structures: 7jpo, 7jpp, 7jpq, 7jpr, 7JPS
EMDB maps: EMD-22417, EMD-22418, EMD-22420, EMD-22419, EMD-22421
Evidence: physical interaction evidence used in manual assertion (ECO:0000353); intact:EBI-6170742
References: PMID 16549788, PMID 32808929, PMID 12045100